Reaction: O2 + (S)-2-Hydroxyglutarate <-> H2O2 + 2-Oxoglutarate (SABIO-RK)

Escherichia coli: (S)-2-hydroxy-acid oxidase (EC 1.1.3.15), lhgD (P37339). Source: Identification of Escherichia coli YgaF as an L-2-hydroxyglutarate oxidase (PMID 18390652).
  - (S)-2-Hydroxyglutarate + O2 => H2O2 + 2-Oxoglutarate; cofactor FAD; recombinant; pH 7, 22 °C; Km((S)-2-Hydroxyglutarate) 9.5e-05 ± 2.6e-05 M, concentration((S)-2-Hydroxyglutarate) 0 to 0.0004 M, Vmax 1.883e-06 ± 2.333e-07 mol s^-1 g^-1, concentration(unknown compound) 1e-06 M, kcat 0.08 s^-1